GAR1 (GAR1 ribonucleoprotein homolog (yeast))
Signalling relations curated in SPIKE. Organism: Homo sapiens.

Interacts with: SMN2 [PMID 11509230]; SMN1 (IP) [PMID 16189514]